UBE2N: innate immunity interactions
Curated in InnateDB. Organism: Homo sapiens.

- Complex of 3 interactors (deubiquitination reaction; UBE2N as enzyme, UBE2V1 as enzyme, Traf6 as enzyme target). enzymatic study, PMID 21460221
- Complex of 3 interactors (ubiquitination reaction; UBE2N as enzyme, UBE2V1 as enzyme). ubiquitinase assay, PMID 26101372
- Complex of 3 interactors (ubiquitination reaction; UBE2N as enzyme, UBE2V2 as enzyme). ubiquitinase assay, PMID 26101372
- Complex of 4 interactors (ubiquitination reaction; MALT1 as enzyme, MALT1 as enzyme target, UBE2V2 as enzyme, UBE2N as enzyme). enzymatic study, PMID 14695475
- Complex of 4 interactors (ubiquitination reaction; MALT1 as enzyme, UBE2V2 as enzyme, UBE2N as enzyme). enzymatic study, PMID 14695475
- Complex of 4 interactors (ubiquitination reaction; Traf6 as enzyme, Traf6 as enzyme target, UBE2N as enzyme, TMEM189-UBE2V1 as enzyme). enzymatic study, PMID 18617513
- Complex of 5 interactors (ubiquitination reaction; BIRC2 as enzyme, BIRC2 as enzyme target, UBA1 as enzyme, UBE2N as enzyme, TMEM189-UBE2V1 as enzyme). enzymatic study, embryonic kidney cell line, PMID 18570872
- Complex of 5 interactors (ubiquitination reaction; BIRC3 as enzyme, BIRC3 as enzyme target, UBA1 as enzyme, UBE2N as enzyme, TMEM189-UBE2V1 as enzyme). enzymatic study, embryonic kidney cell line, PMID 18570872
- Complex of 5 interactors (ubiquitination reaction; BIRC3 as enzyme, RIPK1 as enzyme target, UBA1 as enzyme, UBE2N as enzyme, TMEM189-UBE2V1 as enzyme). enzymatic study, embryonic kidney cell line, PMID 18570872
- Complex of 5 interactors (ubiquitination reaction; PELI1 as enzyme, RIPK1 as enzyme target, UBA1 as enzyme, UBE2N as enzyme, TMEM189-UBE2V1 as enzyme). enzymatic study, PMID 19734906
- Complex of 5 interactors (ubiquitination reaction; Rnf41 as enzyme, Myd88 as enzyme target, UBE2D1 as enzyme, UBE2N as enzyme, TMEM189-UBE2V1 as enzyme). enzymatic study, PMID 19483718
- Complex of 5 interactors (ubiquitination reaction; Rnf41 as enzyme, Tbk1 as enzyme target, UBE2D1 as enzyme, UBE2N as enzyme, TMEM189-UBE2V1 as enzyme). enzymatic study, PMID 19483718
- Enzymatic reaction involving ISG15 and UBE2N (enzymatic reaction). enzymatic study, epithelial cell, embryonic kidney cell line, PMID 16122702
- ISG15 interacts with UBE2N (physical association). affinity chromatography technology, PMID 16112642; affinity chromatography technology, PMID 22693631; affinity chromatography technology, PMID 16009940; unspecified method, epithelial cell, cervical cancer cell line, PMID 16009940
- STUB1 interacts with UBE2N (physical association). affinity chromatography technology, PMID 18678647; anti tag coimmunoprecipitation, epithelial cell, cervical cancer cell line, PMID 24145445; affinity chromatography technology, PMID 24023840; affinity chromatography technology, PMID 25036637
- TRAF6 physically interacts with UBE2N (physical interaction). two hybrid, PMID 15147900; two hybrid, PMID 19549727; pull down, PMID 11057907; two hybrid, PMID 19465916; two hybrid, PMID 21113135; surface plasmon resonance, PMID 19465916; pull down, PMID 15327770; enzymatic study, PMID 17709375; pull down, PMID 18617513; pull down, PMID 23885119; pull down, PMID 18710948
- UBE2N interacts with BCL10 (physical association). pull down, T cell, T-lymphocyte cell line, PMID 14695475; coimmunoprecipitation, T cell, T-lymphocyte cell line, PMID 14695475
- UBE2N interacts with OTUB1 (physical association). affinity chromatography technology, PMID 19615732; affinity chromatography technology, PMID 20725033; affinity chromatography technology, PMID 22679021; anti tag coimmunoprecipitation, epithelial cell, cervical cancer cell line, PMID 24145445; affinity chromatography technology, PMID 24071738
- UBE2N physically interacts with Traf6 (physical interaction). two hybrid, PMID 18617513; two hybrid, PMID 15147900
- UBE2V1 interacts with UBE2N (physical association). affinity chromatography technology, PMID 20613989; mass spectrometry studies of complexes, PMID 11057907; affinity chromatography technology, PMID 18678647; anti tag coimmunoprecipitation, epithelial cell, cervical cancer cell line, PMID 24145445
- UBE2V2 interacts with UBE2N (physical association). affinity chromatography technology, PMID 18678647; affinity chromatography technology, PMID 16122702; anti tag coimmunoprecipitation, epithelial cell, cervical cancer cell line, PMID 24145445; anti tag coimmunoprecipitation, epithelial cell, embryonic kidney cell line, PMID 16122702